Pathway figure: Influence of X-rays (7 Gy) on regulation of the p53 pathway (according to the Mus musculus p53 signaling pathway available at https://www.genome.jp/kegg/)  in mESCs in presence of LIF (+LIF) and absence of LIF (-LIF)
Paper: Radiation Response of Murine Embryonic Stem Cells. Christine E. Hellweg, et al. Cells. 2020 Jul;9(7):1650. PMC7408589, F12
Possible Homo sapiens genes, matched automatically to the figure's text: ATM, MDM2, ATR, IGFBP3, PTEN, PERP, TSC2, COP1, SIAH1, CASP9, CASP3, MTOR, LIF
Possible Mus musculus genes, matched automatically to the figure's text: Atm, Mdm2, Atr, Igfbp3, Pten, Perp, Tsc2, Cop1, Tsp1, Casp9, Casp3, Mtor, Lif

Caption: Influence of X-rays (7 Gy) on regulation of the p53 pathway (according to the Mus musculus p53 signaling pathway available at https://www.genome.jp/kegg/) [] in mESCs in presence of LIF (+LIF) and absence of LIF (-LIF). Upregulated genes are highlighted in red. IR, ionizing radiation; …, genes not shown; genes in white boxes are not yet established in mice.
